S-adenosyl-L-methionine biosynthesis in Edwardsiella ictaluri (strain 93-146)

Class: Amino-acid biosynthesis

Sub-pathway: S-adenosyl-L-methionine from L-methionine
Step 1 of 1: S-adenosylmethionine synthase, gene metK (NT01EI_3376), UniProt C5BAV4, EC 2.5.1.6
  L-methionine + ATP + H2O = S-adenosyl-L-methionine + phosphate + diphosphate [RHEA:21080]
  Cofactors: Mg(2+), K(+)
  Location: Cytoplasm
  Evidence for the pathway: by sequence model
